Organism: Mus musculus
Source: Phospho.ELM

Substrates and sites (2):
- Ikbkg (inhibitor of kappaB kinase gamma): S375 PAHHSFHLALSNQRRSPPEEP; PMID 11971901
- Rela (Rela proto-oncogene, NFKB subunit): S534 NGLSGDEDFSSIADMDFSALL; PMID 16135789

Kinase or kinase group: IKK beta
